Organism: Pseudomonas aeruginosa PAO1
Location: Cytoplasmic
General function: polyamine catabolic process, oxidation-reduction process
Specific function: oxidoreductase activity

Gene Ontology:
Function: oxidoreductase activity
Process: polyamine catabolic process; oxidation-reduction process

Protein: FAD-dependent oxidoreductase (pauB2, PA1565)